SAC1 (SGD:S000001695)
GO-CAM causal activity model. Organism: Saccharomyces cerevisiae S288C.

Annotated activities:
- SAC1 acts in phosphatidylinositol dephosphorylation [PMID 10625610]
- SAC1 has phosphatidylinositol-3,5-bisphosphate 3-phosphatase activity [PMID 10625610]
- SAC1 has phosphatidylinositol-3-phosphate phosphatase activity [PMID 10625610]
- SAC1 has phosphatidylinositol-4-phosphate phosphatase activity [PMID 10625610]
Other statements:
- SAC1 (located in Golgi medial cisterna) [PMID 22553352]
- SAC1 (located in Golgi membrane) [PMID 15657391]
- SAC1 (located in cortical endoplasmic reticulum) [PMID 30785834]
- SAC1 (located in endoplasmic reticulum membrane) [PMID 11514624]
- SAC1 (located in endoplasmic reticulum) [PMID 26928762]
- SAC1 (located in host cell viral assembly compartment) [PMID 32269127]
- SAC1 (located in mitochondrial outer membrane) [PMID 16407407]
- SAC1 (located in mitochondrion) [PMID 14576278]
- SAC1 (part of serine palmitoyltransferase complex) [PMID 20182505]